A KEGG module

Reaction steps:
1) Succinate + Quinone => Fumarate + Hydroquinone. Quinone + Succinate <=> Hydroquinone + Fumarate (R02164, EC 1.3.5.1); catalysed by succinate dehydrogenase flavoprotein subunit (frdA, K00244), succinate dehydrogenase iron-sulfur subunit (frdB, K00245), succinate dehydrogenase subunit C (frdC, K00246), succinate dehydrogenase subunit D (frdD, K00247). Genes: E. coli frdA, frdB, frdC, frdD.

Required orthologs, block by block:
1) complex of succinate dehydrogenase flavoprotein subunit (frdA, K00244) + succinate dehydrogenase iron-sulfur subunit (frdB, K00245) + succinate dehydrogenase subunit C (frdC, K00246) + succinate dehydrogenase subunit D (frdD, K00247)

Logical definition:
K00244+K00245+K00246+K00247

The module described above: Fumarate reductase, prokaryotes
KEGG module M00150
Class: Pathway modules > Energy metabolism > ATP synthesis

Pathways:
* Oxidative phosphorylation (map00190)
* Metabolic pathways (map01100)
